Reaction: 2beta-Hydroxygibberellin 1 <-> Gibberellin A8-catabolite (SABIO-RK)
Pathways: Diterpenoid biosynthesis
KEGG Reaction: R06345